MNXR134944: 8-methyl-trans-non-2-enoyl-ACP:NAD+ oxidoreductase (A-specific)

Reaction: NADH (MNXM10) + 8-methyl-trans-non-2-enoyl-ACP (MNXM8221) = 8-methyl-nonanoyl-ACP (MNXM8219) + NAD(+) (MNXM8)
Not balanced or not checked.
Compounds:
- NADH (MNXM10; chebi:57945), C21H27N7O14P2, charge -2, SMILES NC(=O)C1=CN([C@@H]2O[C@H](COP(=O)([O-])OP(=O)([O-])OC[C@H]3O[C@@H](N4C=NC5=C4N=CN=C5N)[C@H](O)[C@@H]3O)[C@@H](O)[C@H]2O)C=CC1
- 8-methyl-trans-non-2-enoyl-ACP (MNXM8221; seedM:cpd11556)
- 8-methyl-nonanoyl-ACP (MNXM8219; seedM:cpd11557)
- NAD(+) (MNXM8; chebi:57540), C21H26N7O14P2, charge -1, SMILES NC(=O)C1=CC=C[N+]([C@@H]2O[C@H](COP(=O)([O-])OP(=O)([O-])OC[C@H]3O[C@@H](N4C=NC5=C4N=CN=C5N)[C@H](O)[C@@H]3O)[C@@H](O)[C@H]2O)=C1
EC numbers: 1.3.1.0

The same reaction in each source database:
- ModelSEED rxn05447 (8-methyl-trans-non-2-enoyl-ACP:NAD+ oxidoreductase (A-specific)): NADH + H+ + 8-methyl-trans-non-2-enoyl-ACP = NAD + 8-methyl-nonanoyl-ACP
